Pathway figure: Stop helping pathogens: engineering plant susceptibility genes for durable resistance
Paper: Stop helping pathogens: engineering plant susceptibility genes for durable resistance. Hernan Garcia-Ruiz, et al. Curr Opin Biotechnol. ;70:187-195. PMC8878094, F1

Caption: Activities of S genes targeted by TAL effectors.Our in-depth understanding of the molecular mechanisms underlying TAL effectors (TALe) action revolutionized the quest for their targets in planta. Because TALes act as bona fide eukaryotic transcription factors which DNA-binding sites are highly predictable, transcriptomic approaches combined to in silico target promoter search allows for rapid identification of their target gene candidates. To such an extent that nearly 10 classes of S genes have been discovered since the elucidation of the TAL code in 2009 [,]. Their function is quite diverse, ranging from sucrose (SWEET) and sulfate transporters, enzymes involved in the biosynthesis pathway of various compounds such as polyamines (arginine decarboxylases), ABA (9-cis-epoxycarotenoid dioxygenase) or even small RNAs (the methyltransferase Hen1), to different types of transcription factors (LOB, bHLH, bZIP, ERF) involved in the control of various phenotypes such as host cell enlargement, pustule formation, watersoaking, and so on…It is expected that other categories of S genes will be discovered as novel TAL effectors with major or even moderate virulence functions are characterized. The potential is high because the majority of Xanthomonas species rely on TALes to infect their host and only the S genes corresponding to 7 pathosystems have been investigated today when there are at least fifty species or pathovars of Xanthomonas with unique features that remain to be investigated. This figure gives an overview of the most relevant S gene categories targeted by TALes and for which a function is described. Text in brown refers to the types of activities conferred by S genes. Primary and secondary targets are shown in purple and green (text, shape), respectively. Abbreviations: SWEET, Sugars Will Eventually Be Exported Transporter; SULTR, sulfate transporter; ADCs, arginine decarboxylases; PA, polyamines; TFs, transcription factors; UPA, upregulated by AvrBs3; LOB1, lateral organ boundaries 1; ABA, abscisic acid; bHLH, basic helix-loop-helix; NCED, 9-cis-epoxycarotenoid dioxygenase. Forms: cylinder, nutrient transporter; hexagon, biosynthetic pathway enzyme; two-ovoid, transcription factor; Pacman-like, cell wall-modifying proteins.
